Oxazolomycin biosynthetic gene cluster (DoBISCUIT) (part 1 of 2)

Organism: Streptomyces albus; strain JA3453

Genes, in cluster order
- Oxzol_00010 (EF552687 5702-6727, +): putative esterase. 5.1 general function
- Oxzol_00020 (EF552687 7739-6732, -): putative AraC family transcriptional regulator. 5.1 general function
  note: ozm orf -5
  PMID 20406823: Oxazolomycin biosynthesis in Streptomyces albus JA3453 featuring an "acyltransferase-less" type I polyketide synthase that incorporates two distinct extender units. (J Biol Chem. , 2010) Curator's comment: oxazolomycin生合成遺伝子クラスターの報告。 orf(-5): Transcriptional regulator 生合成遺伝子の境界を決定するため、orf(-1), orf(-2), orf(-3)-orf(-5),orf(+1), orf(+2), orf(+3)-orf(+5)欠損株作製。 いずれもoxazolomycin 産生にいかなる影響も与えなかったことから、oxazolomycin生合成には関与しないと結論づけている。 このORFについて機能解析はされていない。 Related Reference ACC P72312 PmId PMID 8855219: ( , ) Curator's comment: Rhodococcus rhodochrous Nitrilase regulator(nitR) nitrilaseをコードするnitAのtranscriptional positive regulatorがNitRである事を示した文献。 Family/Domain FD IPR020449, IPR018060 Curator's comment: [IPR020449] Transcription regulator HTH, AraC- type (Family) [IPR018060] DNA binding HTH domain, AraC-type (Domain)
- Oxzol_00030 (EF552687 10076-7749, -): hypothetical protein. 5.4 hypothetical protein
  note: ozm orf -4
  PMID 20406823: Oxazolomycin biosynthesis in Streptomyces albus JA3453 featuring an "acyltransferase-less" type I polyketide synthase that incorporates two distinct extender units. (J Biol Chem. , 2010) Curator's comment: oxazolomycin生合成遺伝子クラスターの報告。 orf(-4): Integral membrane protein 生合成遺伝子の境界を決定するため、orf(-1), orf(-2), orf(-3)-orf(-5),orf(+1), orf(+2), orf(+3)-orf(+5)欠損株作製。 いずれもoxazolomycin 産生にいかなる影響も与えなかったことから、oxazolomycin生合成には関与しないと結論づけている。
- bcp (Oxzol_00040, EF552687 10240-10716, +): putative peroxiredoxin. 5.1 general function; EC 1.11.1.15
  note: ozm orf -3
  PMID 16707707: Utilization of the methoxymalonyl-acyl carrier protein biosynthesis locus for cloning the oxazolomycin biosynthetic gene cluster from Streptomyces albus JA3453. (J Bacteriol. , 2006) PMID 20406823: Oxazolomycin biosynthesis in Streptomyces albus JA3453 featuring an "acyltransferase-less" type I polyketide synthase that incorporates two distinct extender units. (J Biol Chem. , 2010) Curator's comment: [PMID:16707707] methoxymalonyl-ACP生合成遺伝子の同定とクローニング Orf(-3)は、methoxymalonyl-ACP生合成遺伝子であることが同定されたOzmB, OzmC, OzmD, OzmE, OzmF, OzmGと共にクローニングされたORF。 [PMID:20406823] oxazolomycin生合成遺伝子クラスターの報告。 orf(-3): Bacterioferritin comigratory protein 生合成遺伝子の境界を決定するため、orf(-1), orf(-2), orf(-3)-orf(-5),orf(+1), orf(+2), orf(+3)-orf(+5)欠損株作製。 いずれもoxazolomycin 産生にいかなる影響も与えなかったことから、oxazolomycin生合成には関与しないと結論づけている。 このORFについて機能解析はされていない。 Related Reference ACC P0AE52 PmId Curator's comment: ECOLI_BCP(P0AE52) Putative peroxiredoxin bcp electron donorとしてthioredoxinを用いてlinoleic acid hydroperoxideを還元したことから、thioredoxin-dependent thiol peroxidaseであることを確認。 BCPの発現レベルは、oxidative stress下で3倍以上に増加。 また、BCP null mutantは、増殖がWtに比べて遅く、oxidantに対する過感受性を示した。
- Oxzol_00050 (EF552687 11754-10735, -): putative LacI family transcriptional regulator. 5.1 general function
  note: ozm orf -2
  PMID 16707707: Utilization of the methoxymalonyl-acyl carrier protein biosynthesis locus for cloning the oxazolomycin biosynthetic gene cluster from Streptomyces albus JA3453. (J Bacteriol. , 2006) PMID 20406823: Oxazolomycin biosynthesis in Streptomyces albus JA3453 featuring an "acyltransferase-less" type I polyketide synthase that incorporates two distinct extender units. (J Biol Chem. , 2010) Curator's comment: [PMID:16707707] methoxymalonyl-ACP生合成遺伝子の同定とクローニング Orf(-2)は、methoxymalonyl-ACP生合成遺伝子であることが同定されたOzmB, OzmC, OzmD, OzmE, OzmF, OzmGと共にクローニングされたORF。 [PMID:20406823] oxazolomycin生合成遺伝子クラスターの報告。 orf(-2): Transcriptional regulator 生合成遺伝子の境界を決定するため、orf(-1), orf(-2), orf(-3)-orf(-5),orf(+1), orf(+2), orf(+3)-orf(+5)欠損株作製。 いずれもoxazolomycin 産生にいかなる影響も与えなかったことから、oxazolomycin生合成には関与しないと結論づけている。 このORFについて機能解析はされていない。 Family/Domain FD IPR000843 Curator's comment: [IPR000843] HTH transcriptional regulator, LacI (Domain)
- Oxzol_00060 (EF552687 12020-12967, +): putative ribonucleoside hydrolase. 5.1 general function
  note: ozm orf -1
  PMID 16707707: Utilization of the methoxymalonyl-acyl carrier protein biosynthesis locus for cloning the oxazolomycin biosynthetic gene cluster from Streptomyces albus JA3453. (J Bacteriol. , 2006) PMID 20406823: Oxazolomycin biosynthesis in Streptomyces albus JA3453 featuring an "acyltransferase-less" type I polyketide synthase that incorporates two distinct extender units. (J Biol Chem. , 2010) Curator's comment: [PMID:16707707] methoxymalonyl-ACP生合成遺伝子の同定とクローニング Orf(-1)は、methoxymalonyl-ACP生合成遺伝子であることが同定されたOzmB, OzmC, OzmD, OzmE, OzmF, OzmGと共にクローニングされたORF。 [PMID:20406823] oxazolomycin生合成遺伝子クラスターの報告。 orf(-1): Nucleoside hydrolase 生合成遺伝子の境界を決定するため、orf(-1), orf(-2), orf(-3)-orf(-5),orf(+1), orf(+2), orf(+3)-orf(+5)欠損株作製。 いずれもoxazolomycin 産生にいかなる影響も与えなかったことから、oxazolomycin生合成には関与しないと結論づけている。 このORFについて機能解析はされていない。 Related Reference ACC Q53AQ5 PmId Curator's comment: Corynebacterium ammoniagenes Ribonucleoside hydrolase 1_rih1 nucleoside hydrolases (NHs)をコードしていると考えられるrih1, rih2をクローニングし、E. coliで発現させ、そのcrude extractsを用いて活性を調べている。rih1産物は、pyrimidine-specific ribonucleoside hydrolase活性を示し、rih2産物は inosine>adenosine>uridine>guanosine>xanthosine>cytidineの順に活性が高いnon-specific NHs familyの活性を持つ事を示している。
- ozmA (Oxzol_00070, EF552687 12964-14412, +): putative major facilitator superfamily transporter. 4.3 transport
  PMID 20406823: Oxazolomycin biosynthesis in Streptomyces albus JA3453 featuring an "acyltransferase-less" type I polyketide synthase that incorporates two distinct extender units. (J Biol Chem. , 2010) Curator's comment: oxazolomycin生合成遺伝子クラスターの報告。 ozmA: Antibiotic efflux protein OzmAとOzmSがdrug transportを介して本菌のoxazolomycin resistanceを与えているかもしれないと推測。 このORFについて機能解析はされていない。 Family/Domain FD IPR011701 Curator's comment: [IPR011701] Major facilitator superfamily MFS-1 (Domain)
- ozmB (Oxzol_00080, EF552687 15549-14449, -): glyceroyl-ACP biosynthesis protein 1,3-bisphospho-D-glycerate phosphatase/glyceroyltransferase. methoxymalonyl-ACP; 2.1 modification addition of extender units
  PMID 16707707: Utilization of the methoxymalonyl-acyl carrier protein biosynthesis locus for cloning the oxazolomycin biosynthetic gene cluster from Streptomyces albus JA3453. (J Bacteriol. , 2006) PMID 16895402: The bifunctional glyceryl transferase/phosphatase OzmB belonging to the HAD superfamily that diverts 1,3-bisphosphoglycerate into polyketide biosynthesis. (J Am Chem Soc. , 2006) PMID 20406823: Oxazolomycin biosynthesis in Streptomyces albus JA3453 featuring an "acyltransferase-less" type I polyketide synthase that incorporates two distinct extender units. (J Biol Chem. , 2010) Curator's comment: [PMID:16707707] methoxymalonyl-ACP生合成遺伝子の同定とクローニング OzmB, OzmC, OzmD, OzmE, OzmF, and OzmGが、methoxymalonyl-ACP生合成遺伝子であることを同定し、これらがoxazolomycin productionに必須であることを示した。 [PMID:16895402] OzmB機能解析 OzmBは、まずD-3-phosphoglyceryl-S-OzmB中間体を形成するため、glycolytic poolからD-1,3-bisphosphoglycerateを隔離し、それからD-3-glyceryl-S-OzmB種を産出するためリン酸基を除去する(phosphataseとして働く)、そして最後にpolykeide生合成のためのステージをセットするためACPにglycoryl基を移動する(glyceryl transferaseとして働く)ことが実証された。 ・D-3-phosphoglycerate, ATP, Mg2+, and D-3-phosphoglycerate kinaseとOzmBのインキュベーションは、glyceryl-S-OzmBをもたらすことを質量分析で確認。 ・OzmBのglycerate付着部位はC(266)-R-V-V(270). ・tautomycin生合成gene cluster由来TtmDのholo-ACP変換型とglyceryl-S-OzmBからglyceryl-S-TtmDをもたらすので、glyceryl-S-OzmBはACPの4'-Ppant部分の-SH基へglycerylを移動できる。 ・脱リン酸化に重要であるaspartateを変異したOzmB(D14V)はD-3-phosphoglyceryl-S-OzmBをもたらし、phosphatase活性が廃止されている。 [PMID: 20406823] oxazolomycin生合成遺伝子クラスターの報告。 methoxymalonyl-ACP生合成経路として、Oz
- ozmC (Oxzol_00090, EF552687 16523-15546, -): putative acyltransferase. 2.1 modification addition of extender units
  PMID 16707707: Utilization of the methoxymalonyl-acyl carrier protein biosynthesis locus for cloning the oxazolomycin biosynthetic gene cluster from Streptomyces albus JA3453. (J Bacteriol. , 2006) PMID 20406823: Oxazolomycin biosynthesis in Streptomyces albus JA3453 featuring an "acyltransferase-less" type I polyketide synthase that incorporates two distinct extender units. (J Biol Chem. , 2010) Curator's comment: [PMID:16707707] methoxymalonyl-ACP生合成遺伝子の同定とクローニング OzmB, OzmC, OzmD, OzmE, OzmF, and OzmGが、methoxymalonyl-ACP生合成遺伝子であることを同定し、これらがoxazolomycin productionに必須であることを示した。 ozmCの不活性化実験や相補実験からはOZM生合成に必須であることが推測されたが、機能は不明なまま。 [PMID:20406823] oxazolomycin生合成遺伝子クラスターの報告。 ozmC: Acyltransferase OzmCはOZM AT-less type I PKSのmodule 10に対してmethoxymalonyl-ACP extenderをloadingするdiscrete ATの候補遺伝子だと推測している。module10を除くAT-less PKS moduleすべてのmalonyl-CoA extender unitのloadingにはOzmMが関与すると証明している。 本文中でmethoxmalonyl-ACP extender unitをloadingする既知のtypeI PKS全てとOzmCは相同性を示さないこと、Streptomyces peucetiusのDaunorubicin-doxorubicin polyketide synthase(dpsC)と相同性を示している。dpsCとの相同性は低い(25% identities)。 このORFについての機能解析実験はされていない。 Family/Domain FD IPR013747 Curator's comment: [IPR013747] 3-Oxoacyl-[acyl-carrier-protein (ACP)] synthase III C-terminal (Domain)
- ozmD (Oxzol_00100, EF552687 17620-16520, -): putative oxidoreductase. methoxymalonyl-ACP; 2.1 modification addition of extender units
  PMID 16707707: Utilization of the methoxymalonyl-acyl carrier protein biosynthesis locus for cloning the oxazolomycin biosynthetic gene cluster from Streptomyces albus JA3453. (J Bacteriol. , 2006) PMID 20406823: Oxazolomycin biosynthesis in Streptomyces albus JA3453 featuring an "acyltransferase-less" type I polyketide synthase that incorporates two distinct extender units. (J Biol Chem. , 2010) Curator's comment: [PMID:16707707] methoxymalonyl-ACP生合成遺伝子の同定とクローニング OzmB, OzmC, OzmD, OzmE, OzmF, OzmGが、methoxymalonyl-ACP生合成遺伝子であることを同定し、これらがoxazolomycin productionに必須であることを示した。 OzmDに関して機能解析はされていない。 [PMID:20406823] oxazolomycin生合成遺伝子クラスターの報告。 ozmD: Acyl-dehydrogenase methoxymalonyl-ACP生合成経路の最後から二番目を担うと推測している(FIGURE 3.)。 機能解析はされていない。 Related Reference ACC Q8KUG3 NITE Ansam_00170 PmId PMID 11960423: Identification of a set of genes involved in the formation of the substrate for the incorporation of the unusual "glycolate" chain extension unit in ansamitocin biosynthesis. (J Am Chem Soc. , 2002) PMID 11996558: Functional expression of genes involved in the biosynthesis of the novel polyketide chain extension unit, methoxymalonyl-acyl carrier protein, and engineered biosynthesis of 2-desmethyl-2-methoxy-6-deoxyerythronolide B. (J Am Chem Soc. , 2002) Curator's comment: Actinosynnema pretiosum subsp. auranticum Acyl-CoA dehydrogenase(asm15) --- [PMID:11960423](2002) asm15不活化mutantはansamitocin非産生で、少量の10-desmethoxy-ansamitocin P-3を蓄積。 この化合物はPKSの3つめの鎖伸長stepで、珍しい伸長unitの代わりにmalonate unitを取り
- ozmE (Oxzol_00110, EF552687 17894-17613, -): putative acyl carrier protein. methoxymalonyl-ACP; 2.1 modification addition of extender units
  PMID 16707707: Utilization of the methoxymalonyl-acyl carrier protein biosynthesis locus for cloning the oxazolomycin biosynthetic gene cluster from Streptomyces albus JA3453. (J Bacteriol. , 2006) PMID 20406823: Oxazolomycin biosynthesis in Streptomyces albus JA3453 featuring an "acyltransferase-less" type I polyketide synthase that incorporates two distinct extender units. (J Biol Chem. , 2010) Curator's comment: [PMID:16707707] methoxymalonyl-ACP生合成遺伝子の同定とクローニング OzmB, OzmC, OzmD, OzmE, OzmF, OzmGが、methoxymalonyl-ACP生合成遺伝子であることを同定し、これらがoxazolomycin productionに必須であることを示した。 OzmEに関して機能解析はされていない。 [PMID:20406823] oxazolomycin生合成遺伝子クラスターの報告。 ozmE: ACP methoxymalonyl-ACP生合成経路は、OzmB(bifunctional glyceryl transferase/phosphatase)が捕捉され、1,3-bisphospho-D-glycerateが脱リン化される。結果として、 glyceryl moietyがOzmE (ACP)にtransferされ、glyceryl-ACPを形成すると仮説が立てられている(FIGURE 3.)。 機能解析はされていない。 Related Reference ACC Q8KUG2 NITE Ansam_00160 PmId PMID 11960423: Identification of a set of genes involved in the formation of the substrate for the incorporation of the unusual "glycolate" chain extension unit in ansamitocin biosynthesis. (J Am Chem Soc. , 2002) PMID 11996558: Functional expression of genes involved in the biosynthesis of the novel polyketide chain extension unit, methoxymalonyl-acyl carrier protein, and engineered biosynthesis of 2-desmethyl-2-methoxy-6-deoxyerythronolide B. (J Am Chem Soc. , 2002) Curator's comment: Actinosynnema pretiosum subsp. auranticum Acyl carrier protein(asm14) --- [PMID:11960
- ozmF (Oxzol_00120, EF552687 18574-17909, -): putative O-methyltransferase. methoxymalonyl-ACP; 2.1 modification addition of extender units; EC 2.1.1.-
  PMID 16707707: Utilization of the methoxymalonyl-acyl carrier protein biosynthesis locus for cloning the oxazolomycin biosynthetic gene cluster from Streptomyces albus JA3453. (J Bacteriol. , 2006) PMID 20406823: Oxazolomycin biosynthesis in Streptomyces albus JA3453 featuring an "acyltransferase-less" type I polyketide synthase that incorporates two distinct extender units. (J Biol Chem. , 2010) Curator's comment: [PMID:16707707] methoxymalonyl-ACP生合成遺伝子の同定とクローニング OzmB, OzmC, OzmD, OzmE, OzmF, OzmGが、methoxymalonyl-ACP生合成遺伝子であることを同定し、これらがoxazolomycin productionに必須であることを示した。 OzmFに関して機能解析はされていない。 [PMID:20406823] oxazolomycin生合成遺伝子クラスターの報告。 ozmF: O-methyltransferase methoxymalonyl-ACP生合成経路の最後を担うと推測している(FIGURE 3.)。機能解析はされていない。 Related Reference ACC Q8KUG5 NITE Ansam_00190 PmId PMID 11996558: Functional expression of genes involved in the biosynthesis of the novel polyketide chain extension unit, methoxymalonyl-acyl carrier protein, and engineered biosynthesis of 2-desmethyl-2-methoxy-6-deoxyerythronolide B. (J Am Chem Soc. , 2002) Curator's comment: Actinosynnema pretiosum subsp. auranticum_asm17 O-methyltransferase S. lividansで、AT domainsのひとつがmethoxymalonateに特異的なATで置換されているerythromycin PKSのカセットとasm13-17を同時発現すると、予測された位置にmethoxymalonateが取り込まれた6- deoxyerythronolide Bの派生体が産生された。よって、asm13-17はmethoxymalonyl-ACP生合成に十分である。 また、methyltransferaseをコードするasm17を削除すると、そのhydroxy類似体ではなく6-deoxyerythronolide Bが得られたので、伸長unitのmethylationはその取り込みのために必要である。 ACC P28034 PmId PMID 1894629: Molecular cloning
- ozmG (Oxzol_00130, EF552687 19437-18574, -): putative oxidoreductase. methoxymalonyl-ACP; 2.1 modification addition of extender units
  PMID 16707707: Utilization of the methoxymalonyl-acyl carrier protein biosynthesis locus for cloning the oxazolomycin biosynthetic gene cluster from Streptomyces albus JA3453. (J Bacteriol. , 2006) PMID 20406823: Oxazolomycin biosynthesis in Streptomyces albus JA3453 featuring an "acyltransferase-less" type I polyketide synthase that incorporates two distinct extender units. (J Biol Chem. , 2010) Curator's comment: [PMID:16707707] methoxymalonyl-ACP生合成遺伝子の同定とクローニング OzmB, OzmC, OzmD, OzmE, OzmF, OzmGが、methoxymalonyl-ACP生合成遺伝子であることを同定し、これらがoxazolomycin productionに必須であることを示した。 OzmGはHADH family enzymeに相同性を示すが、機能解析はされていない。 [PMID:20406823] oxazolomycin生合成遺伝子クラスターの報告。 ozmG: 3-Hydroxyacyl-CoA-dehydrogenase methoxymalonyl-ACP生合成経路の三番目を担い、glyceryl-ACPをhydroxymalonyl-ACPへ変換させるための酸化に関与すると推測している(FIGURE 3.)。 機能解析はされていない。 Related Reference ACC Q8KUG1 NITE Ansam_00150 PmId PMID 11996558: Functional expression of genes involved in the biosynthesis of the novel polyketide chain extension unit, methoxymalonyl-acyl carrier protein, and engineered biosynthesis of 2-desmethyl-2-methoxy-6-deoxyerythronolide B. (J Am Chem Soc. , 2002) Curator's comment: Actinosynnema pretiosum subsp. auranticum_asm13 3-hydroxyacyl-CoA dehydrogenase S. lividansで、AT domainsのひとつがmethoxymalonateに特異的なATで置換されているerythromycin PKSのカセットとasm13-17を同時発現すると、予測された位置にmethoxymalonateが取り込まれた6- deoxyerythronolide Bの派生体が産生された。よって、asm13-17はmethoxymalonyl-ACP生合成に十分である。 ACC Q9ADL9 NITE Soraph_00040 PmId PMID 12039053: Characterization of 
- ozmH (Oxzol_00140, EF552687 20505-43718, +): polyketide synthase/non-ribosomal peptide synthetase. glycine; 1.3 PKS/NRPS hybrid
  modules and substrates: 5; 6 glycine; 7; 8; 9
  domain order (lower case is inactive): KS - KR - MT - ACP - C - A - PCP - KS - DH - KR - ACP - KS - ACP - MT - KR - ACP - ks - KS - KR - ACP
  PMID 16707707: Utilization of the methoxymalonyl-acyl carrier protein biosynthesis locus for cloning the oxazolomycin biosynthetic gene cluster from Streptomyces albus JA3453. (J Bacteriol. , 2006) PMID 18401530: Alternative method for site-directed mutagenesis of complex polyketide synthase in Streptomyces albus JA3453. (Acta Biochim Biophys Sin (Shanghai). , 2008) PMID 20406823: Oxazolomycin biosynthesis in Streptomyces albus JA3453 featuring an "acyltransferase-less" type I polyketide synthase that incorporates two distinct extender units. (J Biol Chem. , 2010) Curator's comment: ※論文中ではLoading moduleをmodule 1としているが、本DBではLoading moduleはmodule 0とするため論文のmodule No.とずれが生じる。 [PMID:16707707] methoxymalonyl-ACP生合成遺伝子の同定とクローニング OzmB, OzmC, OzmD, OzmE, OzmF, OzmGが、methoxymalonyl-ACP生合成遺伝子であることを同定し、これらがoxazolomycin productionに必須であることを示した。 OzmHも一緒にクローニングされているが、機能解析はされていない。 [PMID:18401530] module 9(※論文中module10と記載) KS domainについての報告。 module9にKS domainが2つ保存されているが、1st KS domainは触媒三残基がCys-Asn-Hisで変異しているのに対し、2nd KS doaminはCys-His-Hisで変異していなかった。 His->Asnに変化したactive siteのsingle AA基質はKSの不活性化を与えると予測し検証した。1st KS domainのCys->Gly変異はoxazolomycin生産量に影響しないが2nd KS doaminのCys->Gly変異はoxazolomycin生産が出来なかった。 1st KS domainの触媒三残基のHis->Asn変異したdomainは特に機能がないと結論づけている。 [PMID:20406823] oxazolomycin生合成遺伝子クラスターの報告。 ozmH: Hybrid NRPS/PKS module5(KS, KR, MT, ACP)  ※論文中module6と記載 module6(C, A, PCP)  ※論文中module7と記載 module7(KS, DH, KR, ACP)  ※論文中module8と記載 module8(KS, DH, ACP, MT, KR, ACP) ※論文中module9と記載 module9(KS, KS